Lipopolysaccharides
Cavia, Comparative Toxicogenomics Database, MeSH D008070

Lipopolysaccharides results in decreased expression of protein:
- NOS3 (PMID 11934841)

Lipopolysaccharides results in increased degradation of mRNA:
- NOS3 (PMID 11934841)

Interactions in context:
- Aspirin inhibits the reaction [Lipopolysaccharides results in decreased expression of NOS3 protein] (PMID 11934841)
- Aspirin inhibits the reaction [Lipopolysaccharides results in increased degradation of NOS3 mRNA] (PMID 11934841)
- Indomethacin inhibits the reaction [Lipopolysaccharides results in decreased expression of NOS3 protein] (PMID 11934841)
